Curated chemical-gene interactions, Comparative Toxicogenomics Database
Organism: Mus musculus

Effects on cell and tissue processes:
- Calcium deficiency inhibits the reaction [[Dimethylphenylpiperazinium Iodide results in increased transepithelial transport] which results in increased transport of the compound], in Trachea, Epithelium (PMID 21852683)
- [Dimethylphenylpiperazinium Iodide results in increased transepithelial transport] which results in increased transport of the compound, in Trachea, Epithelium (PMID 21852683)

Compound: Ions (MeSH D007477)
